Pathway figure: Pathway of terpenoid biosynthesis
Paper: Proteomic profiling reveals the mechanism of ginsenoside synthesis in Panax notoginseng. Zheng-Wei Liang, et al. J Ginseng Res. 2026 May;50(3). PMC13149910, F4

Caption: The pathway of terpenoid biosynthesis. The green color showed that DEPs of H/L are down-regulated. A total of 10 DEPs were enriched in the ginsenoside skeleton formation (Table 2). DXS (1-deoxy-D-xylulose-5-phosphate synthase) is one of the important rate-limiting enzymes in the MEP/DOXP pathway, what is more, Unigene0023609 protein and Unigene0017344 protein belong to geranylgeranyl diphosphate synthases. Unigene0019323 protein and Unigene0043065 protein are classified into the HDR proteome
